Effect of Lithocholic Acid on the Gut-Liver Axis
The Effect of Lithocholic Acid on the Gut-Liver Axis. Wei Sheng, et al. Front Pharmacol. 2022;13:910493. PMC9301130, F2

LCA mediated receptors and pathways. LCA mediates its functions through corresponding receptors. LCA activates VDR, and is involved in maintaining the function of TJs of intestinal epithelial cells and inhibition of Th1 cells. Natural ingredients can enhance VDR activation through LCA. Elevated LCA can activate TGR5, which promotes the secretion of GLP1 by intestinal epithelial cells, and participates in glucose metabolism and fat metabolism. The binding of LCA and PXR activates the transcription of FGF19. After recognition of FGFR4 on hepatocytes, it initiates the c-Jun N-terminal kinase (JNK) signaling pathway, which inhibits CYP7A1 and BA synthesis. In addition, activation of FXR induced by FXR agonist or some natural ingredients may change the composition of intestinal flora and promote the production of LCA. LCA, lithocholic acid; VDR, vitamin D receptor; TJs, tight junctions; TGR5, G protein-coupled receptor five; GLP1, glucagon-like peptide-1; PXR, pregnane X receptor; FGF19, fibroblast growth factor 19; FGFR4, FGF receptor four; CYP7A1, cholesterol 7α-hydroxylase.

Text mining of the figure suggests these Homo sapiens genes: BAS, FGF19, VDR, TH, STAT1, STAT4
Text mining of the figure suggests these Mus musculus genes: Bas, Fgfr4, Vdr, Th, Stat1, Stat4, Lce1l
